Hydroxypropyl cellulose (USP)
KEGG drug D04478
Also called: Hydroxypropylcellulose (JP19); Low substituted hydroxypropylcellulose (JP19); Lacrisert (TN)

Efficacy
* Protectant (topical), Pharmaceutic aid (emulsifying, tablet coating)

Diseases
* Dry eye syndromes

Classification
* USP drug classification > Ophthalmic Agents > Ophthalmic Agents, Other > Hydroxypropyl Cellulose
* Risk category of Japanese OTC drugs > Third-class OTC drugs > Inorganic and organic chemicals > Hydroxypropylcellulose
* Drugs listed in the Japanese Pharmacopoeia > Chemicals

Cross-references
* CAS: 9004-64-2
* PubChem: 47206330
* J-GLOBAL: J257.400D
